# MurR - Lactobacillaceae

Organism: Lactobacillaceae
Source: RegPrecise 3
Regulator type: Transcription factor
Genomes: Lactobacillus plantarum WCFS1 (5 genes); Lactobacillus johnsonii NCC 533 (4 genes); Lactobacillus acidophilus NCFM (4 genes); Pediococcus pentosaceus ATCC 25745 (3 genes)
Most common sites: AAGTAATTTAGTTTCTT, ATGAAACATTTTTACAT, ATGAAATATTGTTACTT, TTGAAATGTTATTTCTT

Regulated gene orthologs, most conserved first:
- murQ (N-acetylmuramic acid 6-phosphate etherase (EC 4.2.-.-)): 4 of 4 genomes (lp_3523, LJ1819, LBA1704, PEPE_1043)
- murP (MurNAc-specific PTS system, EIIBC component): 4 of 4 genomes (lp_3522, LJ1820, LBA1705, PEPE_1042)
- murR (N-acetylmuramate utilization transcriptional regulator MurR, RpiR family): 4 of 4 genomes (lp_3521, LJ1817, LBA1702, PEPE_1041)
- murX (Predicted outer membrane protein): 3 of 4 genomes (lp_3524, LJ1818, LBA1703)
- murO (MurNAc-specific PTS system, EIIBA component): 1 of 4 genomes (lp_3520)

Biological process: N-acetylmuramate utilization
Effector: N-acetylmuramate-6-phosphate
Regulator family: RpiR
